MNXR200975: reaction in the MetaNetX namespace

Reaction: 1-O-alkyl-2-acyl-sn-glycero-3-phospho-1D-myo-inositol (MNXM101269) + phosphate (MNXM9) = 1-O-alkyl-2-acyl-sn-glycero-3-phospho-(1'-myo-inositol-5'-phosphate) (MNXM1133680) + H2O (WATER)
Mass and charge balanced.
Compounds:
- 1-O-alkyl-2-acyl-sn-glycero-3-phospho-1D-myo-inositol (MNXM101269; chebi:65218), C10H16O12P*2, charge -1, SMILES [*]OC[C@H](COP(=O)([O-])O[C@@H]1[C@H](O)[C@H](O)[C@@H](O)[C@H](O)[C@H]1O)OC([*])=O
- phosphate (MNXM9; chebi:43474), HO4P, charge -2, SMILES [H]OP(=O)([O-])[O-]
- 1-O-alkyl-2-acyl-sn-glycero-3-phospho-(1'-myo-inositol-5'-phosphate) (MNXM1133680; chebi:173076), C10H15O15P2*2, charge -3, SMILES [*]OC[C@H](COP(=O)([O-])O[C@H]1[C@H](O)[C@@H](OP(=O)([O-])[O-])[C@H](O)[C@@H](O)[C@H]1O)OC([*])=O
- H2O (WATER; mnx:WATER), H2O, charge 0, SMILES [H]O[H]

The same reaction in each source database:
- Rhea 67744: 1-O-alkyl-2-acyl-sn-glycero-3-phospho-(1'-myo-inositol-5'-phosphate) + H2O = 1-O-alkyl-2-acyl-sn-glycero-3-phospho-1D-myo-inositol + phosphate
